One subsystem of OptFlux repository model iCyh755, a genome-scale metabolic model of an organism that the file does not name: 121 reactions and 89 genes.
The model file names no subsystems; reactions are grouped by the subsystem or pathway that their identifiers have in BiGG, VMH, KEGG or MetaCyc, so a group may be only a fragment of its pathway.

reaction | equation | compartment | EC | gene rule | PMID
ATP Synthase | 3 ADP [cytosol] + 3 Phosphate [cytosol] + 14 H+ [thylakoid Lumen] -> 3 H2O [cytosol] + 11 H+ [cytosol] + 3 ATP [cytosol] | several | 3.6.3.14 | (Cyan8802_2894) and (Cyan8802_2895) and (Cyan8802_2896) and (Cyan8802_2897) and (Cyan8802_2898) and (Cyan8802_2899) and (Cyan8802_2903) and (Cyan8802_3382) and (Cyan8802_3383) and (Cyan8802_3384) and (Cyan8802_3385) and (Cyan8802_3386) and (Cyan8802_3387) and (Cyan8802_3388) and (Cyan8802_3710) and (Cyan8802_3711) | -
ATP synthase (four protons for one ATP) (periplasm) | 3 ADP [cytosol] + 3 Phosphate [cytosol] + 14 H+ [periplasm] -> 3 H2O [cytosol] + 11 H+ [cytosol] + 3 ATP [cytosol] | several | 3.6.3.14 | (Cyan8802_2894) and (Cyan8802_2895) and (Cyan8802_2896) and (Cyan8802_2897) and (Cyan8802_2898) and (Cyan8802_2899) and (Cyan8802_2903) and (Cyan8802_3382) and (Cyan8802_3383) and (Cyan8802_3384) and (Cyan8802_3385) and (Cyan8802_3386) and (Cyan8802_3387) and (Cyan8802_3388) and (Cyan8802_3710) and (Cyan8802_3711) | -
dihydoorotic acid dehydrogenase (plastoquinone9) | Plastoquinone A [thylakoid Lumen] + S-Dihydroorotate [cytosol] -> Plastoquinol-9 [thylakoid Lumen] + Orotate [cytosol] | several | 1.3.3.1 | Cyan8802_0185 or Cyan8802_1896 | -
potassium transport via ABC system | H2O [cytosol] + ATP [cytosol] + K+ [periplasm] -> H+ [cytosol] + ADP [cytosol] + Phosphate [cytosol] + K+ [cytosol] | several | 3.6.3.12 | Cyan8802_1960 and Cyan8802_1956 and Cyan8802_1957 | -
potassium irreversible transport via proton symporter | H+ [periplasm] + K+ [periplasm] -> H+ [cytosol] + K+ [cytosol] | several | - | Cyan8802_4091 | -
potassium transport via voltage-gated ion channel | K+ [periplasm] <-> K+ [cytosol] | several | - | Cyan8802_4477 | -
L-alanine transport via proton symport | H+ [periplasm] + L-Alanine [periplasm] <-> L-Alanine [cytosol] + H+ [cytosol] | several | - | Cyan8802_3339 | -
calcium transport via proton antiporter | H+ [periplasm] + Ca2+ [cytosol] -> H+ [cytosol] + Ca2+ [periplasm] | several | 2.A.19.-.- | Cyan8802_3557 | -
calcium (Ca+2) transport via diffusion (extracellular to periplasm) | Ca2+ [extracellular] <-> Ca2+ [periplasm] | several | - | - | -
potassium transport out via proton antiport | H+ [periplasm] + K+ [cytosol] -> H+ [cytosol] + K+ [periplasm] | several | - | Cyan8802_3158 | -
magnesium transport via permease (no H+) | Mg [cytosol] <-> Mg [periplasm] | several | - | Cyan8802_0668 | -
magnesium (Mg+2) transport via diffusion (extracellular to periplasm) | Mg [extracellular] <-> Mg [periplasm] | several | 1.A.35.-.- | - | -
Proton sodium antiport | H+ [periplasm] + Na+ [cytosol] -> H+ [cytosol] + Na+ [periplasm] | several | - | Cyan8802_2665 or Cyan8802_2891 or Cyan8802_0608 or Cyan8802_1732 | -
calcium efflux  via ABC system | H2O [cytosol] + ATP [cytosol] + Ca2+ [cytosol] -> H+ [cytosol] + ADP [cytosol] + Phosphate [cytosol] + Ca2+ [periplasm] | several | 3.6.3.-, 3.6.3.8, 7.2.2.h | Cyan8802_3751 | -
phosphate transport via ABC system (uptake, periplasm) | H2O [cytosol] + ATP [cytosol] + Phosphate [periplasm] -> H+ [cytosol] + ADP [cytosol] + 2 Phosphate [cytosol] | several | 3.6.3.27, 3.A.1.7.-, 7.3.2.1 | (Cyan8802_1051 and Cyan8802_1052 and Cyan8802_1053 and Cyan8802_1050) or (Cyan8802_2830 and Cyan8802_2829 and Cyan8802_2831 and Cyan8802_2827) | -
Copper transport via ABC system | H2O [cytosol] + ATP [cytosol] + Cu2+ [cytosol] -> H+ [cytosol] + ADP [cytosol] + Phosphate [cytosol] + Cu2+ [periplasm] | several | - | Cyan8802_2495 or Cyan8802_1577 | -
copper (Cu+2) transport via diffusion (extracellular to periplasm) | Cu2+ [extracellular] <-> Cu2+ [periplasm] | several | - | - | -
fatty-acid-CoA ligase (decanoate transport via vectoral Co-A coupling) | ATP [cytosol] + CoA [cytosol] + H+ [periplasm] + Decanoate [periplasm] <-> PPi [cytosol] + AMP [cytosol] + Decanoyl-CoA [cytosol] | several | 6.2.1.3 | Cyan8802_0339 or Cyan8802_1861 or Cyan8802_1865 or Cyan8802_2184 or Cyan8802_3090 or Cyan8802_3092 or Cyan8802_3094 or Cyan8802_3097 or Cyan8802_3737 or Cyan8802_3739 or Cyan8802_3740 or Cyan8802_3741 or Cyan8802_4074 | -
fatty-acid-CoA ligase (dodecanoate transport via vectoral Co-A coupling) | ATP [cytosol] + CoA [cytosol] + H+ [periplasm] + ddca [periplasm] <-> PPi [cytosol] + AMP [cytosol] + Lauroyl-CoA [cytosol] | several | 6.2.1.3 | Cyan8802_0339 or Cyan8802_1861 or Cyan8802_1865 or Cyan8802_2184 or Cyan8802_3090 or Cyan8802_3092 or Cyan8802_3094 or Cyan8802_3097 or Cyan8802_3737 or Cyan8802_3739 or Cyan8802_3740 or Cyan8802_3741 or Cyan8802_4074 | -
fatty-acid-CoA ligase (tetradecanoate transport via vectoral Co-A coupling) | ATP [cytosol] + CoA [cytosol] + H+ [periplasm] + Myristic acid [periplasm] <-> PPi [cytosol] + AMP [cytosol] + Myristoyl-CoA [cytosol] | several | 6.2.1.3 | Cyan8802_0339 or Cyan8802_1861 or Cyan8802_1865 or Cyan8802_2184 or Cyan8802_3090 or Cyan8802_3092 or Cyan8802_3094 or Cyan8802_3097 or Cyan8802_3737 or Cyan8802_3739 or Cyan8802_3740 or Cyan8802_3741 or Cyan8802_4074 | -
fatty-acid-CoA ligase (tetradecenoate transport via vectoral Co-A coupling) | ATP [cytosol] + CoA [cytosol] + H+ [periplasm] + tetradecenoate [periplasm] <-> PPi [cytosol] + AMP [cytosol] + Tetradecenoyl-CoA [cytosol] | several | 6.2.1.3 | Cyan8802_0339 or Cyan8802_1861 or Cyan8802_1865 or Cyan8802_2184 or Cyan8802_3090 or Cyan8802_3092 or Cyan8802_3094 or Cyan8802_3097 or Cyan8802_3737 or Cyan8802_3739 or Cyan8802_3740 or Cyan8802_3741 or Cyan8802_4074 | -
fatty-acid-CoA ligase (hexadecanoate transport via vectoral Co-A coupling) | ATP [cytosol] + CoA [cytosol] + H+ [periplasm] + Palmitate [periplasm] <-> PPi [cytosol] + AMP [cytosol] + Palmitoyl-CoA [cytosol] | several | 6.2.1.3 | Cyan8802_0339 or Cyan8802_1861 or Cyan8802_1865 or Cyan8802_2184 or Cyan8802_3090 or Cyan8802_3092 or Cyan8802_3094 or Cyan8802_3097 or Cyan8802_3737 or Cyan8802_3739 or Cyan8802_3740 or Cyan8802_3741 or Cyan8802_4074 | -
fatty-acid-CoA ligase (hexadecenoate transport via vectoral Co-A coupling) | ATP [cytosol] + CoA [cytosol] + H+ [periplasm] + hexadecenoate [periplasm] <-> PPi [cytosol] + AMP [cytosol] + Hexadecenoyl-CoA [cytosol] | several | 6.2.1.3 | Cyan8802_0339 or Cyan8802_1861 or Cyan8802_1865 or Cyan8802_2184 or Cyan8802_3090 or Cyan8802_3092 or Cyan8802_3094 or Cyan8802_3097 or Cyan8802_3737 or Cyan8802_3739 or Cyan8802_3740 or Cyan8802_3741 or Cyan8802_4074 | -
fatty-acid-CoA ligase (octadecanoate transport via vectoral Co-A coupling) | ATP [cytosol] + CoA [cytosol] + H+ [periplasm] + ocdca [periplasm] <-> PPi [cytosol] + AMP [cytosol] + strcoa [cytosol] | several | 6.2.1.3 | Cyan8802_0339 or Cyan8802_1861 or Cyan8802_1865 or Cyan8802_2184 or Cyan8802_3090 or Cyan8802_3092 or Cyan8802_3094 or Cyan8802_3097 or Cyan8802_3737 or Cyan8802_3739 or Cyan8802_3740 or Cyan8802_3741 or Cyan8802_4074 | -
fatty-acid-CoA ligase (octadecenoate transport via vectoral Co-A coupling) | ATP [cytosol] + CoA [cytosol] + H+ [periplasm] + octadecenoate [periplasm] <-> PPi [cytosol] + AMP [cytosol] + Octadecenoyl-CoA [cytosol] | several | 6.2.1.3 | Cyan8802_0339 or Cyan8802_1861 or Cyan8802_1865 or Cyan8802_2184 or Cyan8802_3090 or Cyan8802_3092 or Cyan8802_3094 or Cyan8802_3097 or Cyan8802_3737 or Cyan8802_3739 or Cyan8802_3740 or Cyan8802_3741 or Cyan8802_4074 | -
fatty-acid-CoA ligase (hexanoate transport via vectoral Co-A coupling) | ATP [cytosol] + CoA [cytosol] + H+ [periplasm] + Hexanoate [periplasm] <-> PPi [cytosol] + AMP [cytosol] + Hexanoyl-CoA [cytosol] | several | 6.2.1.3 | Cyan8802_0339 or Cyan8802_1861 or Cyan8802_1865 or Cyan8802_2184 or Cyan8802_3090 or Cyan8802_3092 or Cyan8802_3094 or Cyan8802_3097 or Cyan8802_3737 or Cyan8802_3739 or Cyan8802_3740 or Cyan8802_3741 or Cyan8802_4074 | -
fatty-acid-CoA ligase (octanoate transport via vectoral Co-A coupling) | ATP [cytosol] + CoA [cytosol] + H+ [periplasm] + octanoate [periplasm] <-> PPi [cytosol] + AMP [cytosol] + Octanoyl-CoA [cytosol] | several | 6.2.1.3 | Cyan8802_0339 or Cyan8802_1861 or Cyan8802_1865 or Cyan8802_2184 or Cyan8802_3090 or Cyan8802_3092 or Cyan8802_3094 or Cyan8802_3097 or Cyan8802_3737 or Cyan8802_3739 or Cyan8802_3740 or Cyan8802_3741 or Cyan8802_4074 | -
proton-translocating ATPase | H2O [cytosol] + ATP [cytosol] -> ADP [cytosol] + Phosphate [cytosol] + H+ [periplasm] | several | 3.6.3.6 | - | -
Photon transport ext | Photosystem 1 photon [extracellular] <-> Photosystem 1 photon [periplasm] | several | - | - | -
Photon transport pp | Photosystem 1 photon [periplasm] <-> Photosystem 1 photon [cytosol] | several | - | - | -
Photon transport ext | Photosystem 2 photon [extracellular] <-> Photosystem 2 photon [periplasm] | several | - | - | -
Photon transport pp | Photosystem 2 photon [periplasm] <-> Photosystem 2 photon [cytosol] | several | - | - | -
Oxygen transport ltr | O2 [cytosol] <-> O2 [thylakoid Lumen] | several | - | - | -
Water transport ltr | H2O [cytosol] <-> H2O [thylakoid Lumen] | several | - | - | -
CO transport via diffusion (extracellular to periplasm) | CO [extracellular] <-> CO [periplasm] | several | - | - | -
CO transport via diffusion | CO [periplasm] <-> CO [cytosol] | several | - | - | -
D-Glutamate transport via diffusion (extracellular to periplasm) | D-Glutamate [extracellular] <-> D-Glutamate [periplasm] | several | - | - | -
N-acetyl-D-mannosamine transport via diffusion (extracellular to periplasm) | N-Acetyl-D-mannosamine [extracellular] <-> N-Acetyl-D-mannosamine [periplasm] | several | - | - | -
N-acetyl-D-mannosamine proton symport | H+ [periplasm] + N-Acetyl-D-mannosamine [periplasm] -> H+ [cytosol] + N-Acetyl-D-mannosamine [cytosol] | several | - | - | -
L-arginine transport via diffusion (extracellular to periplasm) | L-Arginine [extracellular] <-> L-Arginine [periplasm] | several | - | - | -
Arginine transport via diffusion | L-Arginine [periplasm] -> L-Arginine [cytosol] | several | - | - | -
L-asparagine transport via diffusion (extracellular to periplasm) | L-Asparagine [extracellular] <-> L-Asparagine [periplasm] | several | - | - | -
L-asparagine transport via proton symport | H+ [periplasm] + L-Asparagine [periplasm] -> H+ [cytosol] + L-Asparagine [cytosol] | several | - | - | -
CO2 transport via diffusion (extracellular to periplasm) | CO2 [extracellular] <-> CO2 [periplasm] | several | - | - | -
cobalt (Co+2) transport via diffusion (extracellular to periplasm) | Co2+ [extracellular] <-> Co2+ [periplasm] | several | - | - | -
Cobalt-ABC transport | H2O [cytosol] + ATP [cytosol] + Co2+ [periplasm] -> H+ [cytosol] + ADP [cytosol] + Phosphate [cytosol] + Co2+ [cytosol] | several | - | Cyan8802_3194 and Cyan8802_1788 and Cyan8802_0057 | -
cobalt transport via permease (no H+) | Co2+ [cytosol] <-> Co2+ [periplasm] | several | - | Cyan8802_1669 or Cyan8802_0668 | -
D-Alanine transport via diffusion (extracellular to periplasm) | D-Alanine [extracellular] <-> D-Alanine [periplasm] | several | - | - | -
D-alanine transport via proton symport | H+ [periplasm] + D-Alanine [periplasm] <-> H+ [cytosol] + D-Alanine [cytosol] | several | 2.A.3.1.- | Cyan8802_3339 | -
D-lactate transport via diffusion (extracellular to periplasm) | D-Lactate [extracellular] <-> D-Lactate [periplasm] | several | - | - | -
ethanol transport via diffusion (extracellular to periplasm) | Ethanol [extracellular] <-> Ethanol [periplasm] | several | - | - | -
ethanol reversible transport | Ethanol [periplasm] <-> Ethanol [cytosol] | several | - | - | -
iron (II) transport via diffusion (extracellular to periplasm) | Fe2+ [extracellular] <-> Fe2+ [periplasm] | several | - | - | -
iron (II) transport via ABC system (periplasm) | H2O [cytosol] + ATP [cytosol] + Fe2+ [periplasm] -> H+ [cytosol] + ADP [cytosol] + Phosphate [cytosol] + Fe2+ [cytosol] | several | - | Cyan8802_1828 | -
iron (III) transport via diffusion (extracellular to periplasm) | fe3 [extracellular] <-> fe3 [periplasm] | several | - | - | -
Fe3+-ABC transport | H2O [cytosol] + ATP [cytosol] + fe3 [periplasm] -> H+ [cytosol] + ADP [cytosol] + Phosphate [cytosol] + fe3 [cytosol] | several | 3.6.3.30, 7.2.2.e | Cyan8802_1784 and Cyan8802_1469 and Cyan8802_3435 | -
formate transport via diffusion (extracellular to periplasm) | Formate [extracellular] <-> Formate [periplasm] | several | - | - | -
formate transport via diffusion | Formate [periplasm] <-> Formate [cytosol] | several | - | - | -
D-galactose transport via diffusion (extracellular to periplasm) | Galactose [extracellular] <-> Galactose [periplasm] | several | - | - | -
L-glutamine transport via diffusion (extracellular to periplasm) | L-Glutamine [extracellular] <-> L-Glutamine [periplasm] | several | - | - | -
L-Glutamine-ABC transport | H2O [cytosol] + ATP [cytosol] + L-Glutamine [periplasm] -> H+ [cytosol] + ADP [cytosol] + Phosphate [cytosol] + L-Glutamine [cytosol] | several | 3.6.3.21, 7.4.2.1 | Cyan8802_1168 | -
L-glutamate transport via diffusion (extracellular to periplasm) | L-Glutamate [extracellular] <-> L-Glutamate [periplasm] | several | - | - | -
glycolate transport via diffusion (extracellular to periplasm) | Glycolate [extracellular] <-> Glycolate [periplasm] | several | - | - | -
Glycine transport via diffusion (extracellular to periplasm) | Glycine [extracellular] <-> Glycine [periplasm] | several | - | - | -
glycine transport via proton symport | H+ [periplasm] + Glycine [periplasm] <-> H+ [cytosol] + Glycine [cytosol] | several | 2.A.3.1.- | Cyan8802_3339 | -
H2O transport via diffusion (extracellular to periplasm) | H2O [extracellular] <-> H2O [periplasm] | several | - | - | -
h2s transport via diffusion (extracellular to periplasm) | H2S [extracellular] <-> H2S [periplasm] | several | - | - | -
hydrogen transport via diffusion (extracellular to periplasm) | H2 [extracellular] <-> H2 [periplasm] | several | - | - | -
hydrogen transport | H2 [cytosol] <-> H2 [periplasm] | several | - | - | -
proton transport via diffusion (extracellular to periplasm) | H+ [extracellular] -> H+ [periplasm] | several | - | - | -
L-isoleucine transport via diffusion (extracellular to periplasm) | L-Isoleucine [extracellular] <-> L-Isoleucine [periplasm] | several | - | - | -
L-Isoleucine-ABC transport | H2O [cytosol] + ATP [cytosol] + L-Isoleucine [periplasm] -> H+ [cytosol] + ADP [cytosol] + Phosphate [cytosol] + L-Isoleucine [cytosol] | several | 3.6.3.22 | Cyan8802_2915 and Cyan8802_1604 and Cyan8802_0745 and Cyan8802_0332 and Cyan8802_2707 | -
potassium transport via diffusion (extracellular to periplasm) | K+ [extracellular] <-> K+ [periplasm] | several | 1.A.1.-.- | - | -
L-leucine transport via diffusion (extracellular to periplasm) | L-Leucine [extracellular] <-> L-Leucine [periplasm] | several | - | - | -
L-leucine transport via ABC system | H2O [cytosol] + ATP [cytosol] + L-Leucine [periplasm] -> H+ [cytosol] + ADP [cytosol] + Phosphate [cytosol] + L-Leucine [cytosol] | several | - | Cyan8802_2915 and Cyan8802_1604 and Cyan8802_0745 and Cyan8802_0332 and Cyan8802_2707 | -
L-lactate transport via diffusion (extracellular to periplasm) | L-Lactate [extracellular] <-> L-Lactate [periplasm] | several | - | - | -
D-methionine transport via diffusion (extracellular to periplasm) | D-Methionine [extracellular] <-> D-Methionine [periplasm] | several | - | - | -
D-methionine transport via ABC system | H2O [cytosol] + ATP [cytosol] + D-Methionine [periplasm] -> H+ [cytosol] + ADP [cytosol] + Phosphate [cytosol] + D-Methionine [cytosol] | several | - | Cyan8802_2206 | -
L-methionine transport via diffusion (extracellular to periplasm) | L-Methionine [extracellular] <-> L-Methionine [periplasm] | several | - | - | -
L-methionine transport via ABC system | H2O [cytosol] + ATP [cytosol] + L-Methionine [periplasm] -> H+ [cytosol] + ADP [cytosol] + Phosphate [cytosol] + L-Methionine [cytosol] | several | - | Cyan8802_2206 | -
Manganese (Mn+2) transport via diffusion (extracellular to periplasm) | Mn2+ [extracellular] <-> Mn2+ [periplasm] | several | - | - | -
manganese transport via ABC system | H2O [cytosol] + ATP [cytosol] + Mn2+ [periplasm] -> H+ [cytosol] + ADP [cytosol] + Phosphate [cytosol] + Mn2+ [cytosol] | several | 3.6.3.35 | Cyan8802_0801 and Cyan8802_0803 and Cyan8802_0800 | -
molybdate transport via diffusion (extracellular to periplasm) | Molybdate [extracellular] <-> Molybdate [periplasm] | several | - | - | -
sodium transport via diffusion (extracellular to periplasm) | Na+ [extracellular] <-> Na+ [periplasm] | several | - | - | -
ammonia transport via diffusion (extracellular to periplasm) | NH3 [extracellular] <-> NH3 [periplasm] | several | - | - | -
nickel transport via diffusion (extracellular to periplasm) | Ni2+ [extracellular] <-> Ni2+ [periplasm] | several | - | - | -
nickel transport via ABC system | H2O [cytosol] + ATP [cytosol] + Ni2+ [periplasm] -> H+ [cytosol] + ADP [cytosol] + Phosphate [cytosol] + Ni2+ [cytosol] | several | 3.6.3.24 | Cyan8802_3194 and Cyan8802_1788 and Cyan8802_0057 | -
nitrite transport via diffusion (extracellular to periplasm) | Nitrite [extracellular] <-> Nitrite [periplasm] | several | - | - | -
nitrate transport via diffusion (extracellular to periplasm) | Nitrate [extracellular] <-> Nitrate [periplasm] | several | - | - | -
nitrate transport via proton symport | H+ [periplasm] + Nitrate [periplasm] <-> H+ [cytosol] + Nitrate [cytosol] | several | - | Cyan8802_3642 | -
oxygen transport via diffusion (extracellular to periplasm) | O2 [extracellular] <-> O2 [periplasm] | several | - | - | -
phosphate transport via diffusion (extracellular to periplasm) | Phosphate [extracellular] <-> Phosphate [periplasm] | several | - | - | -
L-proline transport via diffusion (extracellular to periplasm) | L-Proline [extracellular] <-> L-Proline [periplasm] | several | - | - | -
sulfate transport via diffusion (extracellular to periplasm) | Sulfate [extracellular] <-> Sulfate [periplasm] | several | - | - | -
sulfate transport via ABC system (periplasm) | H2O [cytosol] + ATP [cytosol] + Sulfate [periplasm] -> H+ [cytosol] + ADP [cytosol] + Phosphate [cytosol] + Sulfate [cytosol] | several | 3.6.3.25 | Cyan8802_3356 and Cyan8802_3352 and Cyan8802_3354 and Cyan8802_3355 | -
tungstate transport via diffusion (extracellular to periplasm) | tungstate [extracellular] <-> tungstate [periplasm] | several | - | - | -
tungstate transporter | H2O [cytosol] + ATP [cytosol] + tungstate [periplasm] <-> H+ [cytosol] + ADP [cytosol] + Phosphate [cytosol] + tungstate [cytosol] | several | - | Cyan8802_2478 | -
L-valine transport via diffusion (extracellular to periplasm) | L-Valine [extracellular] <-> L-Valine [periplasm] | several | - | - | -
L-valine transport via ABC system | H2O [cytosol] + ATP [cytosol] + L-Valine [periplasm] -> H+ [cytosol] + ADP [cytosol] + Phosphate [cytosol] + L-Valine [cytosol] | several | - | Cyan8802_2915 and Cyan8802_1604 and Cyan8802_0745 and Cyan8802_0332 and Cyan8802_2707 | -
zinc (Zn+2) transport via diffusion (extracellular to periplasm) | Zn2+ [extracellular] <-> Zn2+ [periplasm] | several | - | - | -
zinc transport in via ABC system | H2O [cytosol] + ATP [cytosol] + Zn2+ [periplasm] -> H+ [cytosol] + ADP [cytosol] + Phosphate [cytosol] + Zn2+ [cytosol] | several | 3.A.1.15.-, 7.2.2.s | Cyan8802_3938 and Cyan8802_3940 and Cyan8802_3939 | -
Glucose transport via diffusion (extracellular to periplasm) | D-Glucose [extracellular] -> D-Glucose [periplasm] | several | - | - | -
Glucose transport via diffusion | D-Glucose [periplasm] -> D-Glucose [cytosol] | several | - | - | -
H2CO3 transport via diffusion (extracellular to periplasm) | H2CO3 [extracellular] -> H2CO3 [periplasm] | several | - | - | -
Bicarbonate transport system via ABC transporter | H2O [cytosol] + ATP [cytosol] + H2CO3 [periplasm] -> H+ [cytosol] + ADP [cytosol] + Phosphate [cytosol] + H2CO3 [cytosol] | several | - | Cyan8802_2598 and Cyan8802_2597 and Cyan8802_2596 and Cyan8802_2599 | -
Diffusion transport | H2CO3 [cytosol] <-> H2CO3 [carboxysome] | several | - | - | -
bicarbonate transport (Na/HCO3 cotransport) | H2CO3 [periplasm] + Na+ [periplasm] -> H2CO3 [cytosol] + Na+ [cytosol] | several | - | Cyan8802_1280 | -
Galactose transport via diffusion (extracellular to periplasm) | Galactose [extracellular] -> Galactose [periplasm] | several | - | - | -
D-Galactose ABC transport | H2O [cytosol] + ATP [cytosol] + Galactose [periplasm] -> H+ [cytosol] + ADP [cytosol] + Phosphate [cytosol] + Galactose [cytosol] | several | - | Cyan8802_2331 | -
SAM transport via diffusion (extracellular to periplasm) | S-Adenosyl-L-methionine [extracellular] -> S-Adenosyl-L-methionine [periplasm] | several | - | - | -
S-adenosyl-L-methionine transport in via proton symport | H+ [periplasm] + S-Adenosyl-L-methionine [periplasm] -> H+ [cytosol] + S-Adenosyl-L-methionine [cytosol] | several | - | Cyan8802_1738 | -
2-Phosphoglycolate transport via diffusion (carboxysome) | 2-Phosphoglycolate [carboxysome] -> 2-Phosphoglycolate [cytosol] | several | - | - | -
3-Phosphoglycerate transport via diffusion (carboxysome) | 3-Phosphoglycerate [carboxysome] <-> 3-Phosphoglycerate [cytosol] | several | - | - | -
H+ transport via diffusion (carboxysome) | H+ [cytosol] <-> H+ [carboxysome] | several | - | - | -
H2O transport via diffusion (carboxysome) | H2O [cytosol] <-> H2O [carboxysome] | several | - | - | -
Diffusion transport | O2 [cytosol] <-> O2 [carboxysome] | several | - | - | -
D-Ribulose 1,5-bisphosphate transport via diffusion (carboxysome) | D-Ribulose 1,5-bisphosphate [cytosol] <-> D-Ribulose 1,5-bisphosphate [carboxysome] | several | - | - | -
nitrogen transport diffusion | N2 [periplasm] <-> N2 [cytosol] | several | - | - | -
Aspartate-H+ symport | H+ [periplasm] + L-Aspartate [periplasm] -> L-Aspartate [cytosol] + H+ [cytosol] | several | - | - | -
H2O transport via diffusion (periplasm) | H2O [periplasm] <-> H2O [cytosol] | several | - | - | -
CO2 transport via diffusion | CO2 [periplasm] <-> CO2 [cytosol] | several | - | - | -

Subsystem: Transport